A compound

## Properties
- Formula: C6H12O6
- Exact mass: 180.0634
- Mol weight: 180.16

## Reactions
- this compound + NAD+ <=> 2,4,6/3,5-Pentahydroxycyclohexanone + NADH + H+ (R09953, EC 1.1.1.370)
- this compound + NADP+ <=> 2,4,6/3,5-Pentahydroxycyclohexanone + NADPH + H+ (R09954, EC 1.1.1.371, 1.1.1.-)

## Pathways
- Inositol phosphate metabolism (map00562)
- Metabolic pathways (map01100)
- Microbial metabolism in diverse environments (map01120)

Name of this compound: scyllo-Inositol
KEGG compound C06153
Also called: Scyllitol

## Cross-references
- CAS: 488-59-5
- PubChem: 8409
- ChEBI: 10642
- PDB-CCD: 2H3[PDBj]
- J-GLOBAL: J92.778C
